GDP-6-deoxy-4-keto-L-ribo-heptose (cpd35899) in ModelSEED biochemistry

formula C17H23N5O16P2, charge -2, mass 615.34; SMILES Nc1nc2c(ncn2[C@@H]2O[C@H](COP(=O)([O-])OP(=O)([O-])O[C@H]3O[C@@H](CCO)C(=O)[C@H](O)[C@@H]3O)[C@@H](O)[C@H]2O)c(=O)[nH]1; InChIKey VJISMLBWSLYDHF-IHOWYTHKSA-L

MetaCyc CPD-17417

Formed in:
- GDP-4-oxo,6-deoxy-D-lyxo-heptose <=> GDP-6-deoxy-4-keto-L-ribo-heptose (rxn47005)
Consumed in:
- GDP-6-deoxy-4-keto-L-ribo-heptose <=> GDP-6-deoxy-4-keto-L-xylo-heptose (rxn48103)